Organism: Homo sapiens
Assembly: Heterotrimer

Components:
1. SCN2B (Sodium channel regulatory subunit beta-2, UniProt O60939), 1 copy
2. SCN2A (Sodium channel protein type 2 subunit alpha, UniProt Q99250), 1 copy
3. SCN3B (Sodium channel regulatory subunit beta-3, UniProt Q9NY72), 1 copy

Disease: A complex neurodevelopmental disorder characterized by a range of developmental delays and epileptic encephalopathy phenotypes. Seizure onset is variable and intellectual disability is variable in presence and severity [MONDO:0100062].; An autosomal dominant neurologic disorder characterized by episodic ataxia manifesting in the first years of life, early-onset seizures, difficulty walking, dizziness, slurred speech, headache, vomiting, and pain. The duration of ataxic episodes is heterogeneous. Most patients show episodes lasting minutes to maximum several hours, but periods lasting days up to weeks have been reported. Some patients have mildly delayed development with speech delay and/or autistic features or mildly impaired intellectual development [MONDO:0030064].
Rhea reactions: RHEA:34963
Reactome: R-HSA-443632
Evidence: biological system reconstruction evidence based on paralogy evidence used in manual assertion (ECO:0005546)
References: PMID 22473783, PMID 22992729

Complex: Nav1.2 voltage-gated sodium channel complex, SCN2B-SCN3B variant
Complex Portal accession: CPX-8644

Voltage-gated sodium (Nav) channel required for the initiation and transmission of electrical impulses and carries Na+ inward across an excitable membrane. SNCA1 channels are found primarily in the central nervous system.

Properties: The heterotrimeric channel consists of a single pore-forming alpha subunit, a non-covalently linked beta1 or beta3 subunit, and a covalently disulfide-linked beta2 or beta4 subunit. The alpha-subunit has 24 transmembrane segments organized into four domains, each of which contains 6 segments (S1-S6). The first four segments (S1-S4) of each domain form the voltage-sensor domain, and S5, S6 and the pore-loop between them form the central pore through which Na+ ions travel down their electrochemical gradient..The intracellular ends of the four pore-lining S6 helices form an activation gate at the intracellular surface of the membrane whilst the loop connecting domains III and IV forms an inactivation gate.

Gene Ontology: voltage-gated sodium channel complex (GO:0001518); membrane depolarization during action potential (GO:0086010); voltage-gated sodium channel activity (GO:0005248)